iETEC_1333: Anaplerotic Reactions
Organism: Escherichia coli ETEC H10407
8 reactions and 10 genes.

reaction | equation | compartment | EC | gene rule | PMID
ICL: Isocitrate lyase | Isocitrate -> Glyoxylate + Succinate | cytosol | 4.1.3.1 | ETEC_4270 | -
MALS: Malate synthase | Acetyl-CoA + Glyoxylate + H2O -> CoA + H+ + L-Malate | cytosol | 2.3.3.9 | ETEC_4269 or ETEC_3243 | -
ME1: Malic enzyme (NAD) | L-Malate + NAD+ -> CO2 + NADH + Pyruvate | cytosol | 1.1.1.38, 1.1.1.39 | ETEC_1549 | -
ME2: Malic enzyme (NADP) | L-Malate + NADP+ -> CO2 + NADPH + Pyruvate | cytosol | 1.1.1.40 | ETEC_2567 | -
PPA: Inorganic diphosphatase | H2O + Diphosphate -> H+ + 2 Phosphate | cytosol | 3.6.1.1 | ETEC_2935 or ETEC_4575 or ETEC_2607 | -
PPA2: Inorganic triphosphatase | H2O + Inorganic triphosphate -> H+ + Phosphate + Diphosphate | cytosol | 3.6.1.25 | ETEC_2607 or ETEC_2935 | -
PPC: Phosphoenolpyruvate carboxylase | CO2 + H2O + Phosphoenolpyruvate -> H+ + Oxaloacetate + Phosphate | cytosol | 4.1.1.31 | ETEC_4224 | -
PPCK: Phosphoenolpyruvate carboxykinase | ATP + Oxaloacetate -> ADP + CO2 + Phosphoenolpyruvate | cytosol | 4.1.1.49 | ETEC_3653 | -

Genes: ETEC_4270, ETEC_1549, ETEC_2567, ETEC_4269, ETEC_3243, ETEC_2935, ETEC_4575, ETEC_2607, ETEC_4224, ETEC_3653